Curated model of A. baumannii AB0057 (BioModels MODEL2406250011): Nucleotide salvage pathway
Organism: Acinetobacter baumannii AB0057
3 reactions and 2 genes.

- Guanine + 5-Phospho-alpha-D-ribose 1-diphosphate => GMP + Diphosphate in the cytoplasm. Guanine phosphoribosyltransferase (EC 2.4.2.22, 2.4.2.7, 2.4.2.8), encoded by g.1744.peg.3688. Rhea 25424, 25425; KEGG R01229; MetaNetX MNXR100409.
- Hypoxanthine + 5-Phospho-alpha-D-ribose 1-diphosphate => IMP + Diphosphate in the cytoplasm. Hypoxanthine phosphoribosyltransferase (Hypoxanthine) (EC 2.4.2.8), encoded by g.1744.peg.3688. Rhea 17973, 17974; KEGG R01132; MetaNetX MNXR100752.
- 5-Phospho-alpha-D-ribose 1-diphosphate + uracil => Diphosphate + UMP in the cytoplasm. Uracil phosphoribosyltransferase (EC 2.4.2.9), encoded by g.1744.peg.3398 and unknown gene. Rhea 13017, 13018; KEGG R00966; MetaNetX MNXR105142.